mevalonate pathway IV (archaea)

Organisms with evidence: Pseudomonas simiae, Homo sapiens, Enterococcus faecalis, Clostridium kluyveri, Cupriavidus necator, Metallosphaera sedula, Escherichia coli str. K-12 substr. MG1655, Cereibacter sphaeroides, Clostridium acetobutylicum ATCC 824, Methylibium petroleiphilum PM1, Saccharomyces cerevisiae, Arabidopsis thaliana, Methanothermococcus thermolithotrophicus, Mycosarcoma maydis, Haloferax volcanii, Saccharolobus solfataricus, Thermoplasma acidophilum, Methanocaldococcus jannaschii, Methanosarcina mazei Go1, Aeropyrum pernix, Saccharolobus shibatae, Halobacterium salinarum NRC-1
Source: MetaCyc
The source copy stores no step order; order and directions below are inferred from shared metabolites.

Identifier: PWY-8125
Synonyms: archaeal mevalonate pathway; MVA pathway IV
Pathway class: Mevalonate Pathways
Expected taxonomic range: Archaea
Key reactions: anhydromevalonate phosphate decarboxylase; phosphomevalonate dehydratase

Reactions in order:
1. 2 acetyl-CoA <=> acetoacetyl-CoA + coenzyme A (EC 2.3.1.16, 2.3.1.9; ACETYL-COA-ACETYLTRANSFER-RXN)
   enzyme: acetyl-CoA C-acetyltransferase [Pseudomonas simiae], encoded by PS417_10515 (A0A1N7U0F8)
   enzyme: acetyl-CoA acetyltransferase [Homo sapiens], encoded by ACAT1 (P24752); activated by Na+ (allosteric), K+ (allosteric)
   enzyme: acetyl-CoA C-acetyltransferase [Enterococcus faecalis], encoded by mvaE (Q9FD70); inhibited by coenzyme A (competitive)
   enzyme: acetyl-CoA acetyltransferase [Clostridium kluyveri], encoded by thlA1 (A5N3I5); cofactors: L-selenomethionine
   enzyme: acetyl-CoA C-acetyltransferase, gene not recorded (protein acetyl-CoA C-acetyltransferase monomer)
   enzyme: acetyl-CoA acetyltransferase [Cupriavidus necator], encoded by phbA (H16_A1438)
   enzyme: acetyl-CoA C-acetyltransferase [Cupriavidus necator], encoded by bktB (H16_A1445)
   enzyme: acetoacetyl-CoA β-ketothiolase [Metallosphaera sedula], encoded by Msed_0656 (A4YEH9)
   enzyme: acetoacetyl-CoA thiolase, gene not recorded
   enzyme: acetyl-CoA acetyltransferase [Escherichia coli], encoded by atoB (b2224); inhibited by acetoacetyl-CoA; located in cytosol
   enzyme: acetyl-CoA acetyltransferase [Cereibacter sphaeroides], encoded by phaA (Q3IZW1)
   enzyme: acetyl-CoA acetyltransferase [Homo sapiens], encoded by ACAT2 (Q9BWD1)
   enzyme: acetyl-CoA acetyltransferase [Clostridium acetobutylicum], encoded by thl (CA_C2873); inhibited by iodoacetamide, 5,5'-dithio-bis-2-nitrobenzoate, coenzyme A (competitive), ATP, butanoyl-CoA; located in cytosol
   enzyme: acetyl-CoA C-acetyltransferase [Methylibium petroleiphilum PM1], encoded by Mpe_A3367 (A2SL81)
   enzyme: acetyl-CoA acetyltransferase [Saccharomyces cerevisiae], encoded by ERG10 (YPL028W); located in cytoplasm
   enzyme: acetyl-CoA acetyltransferase [Arabidopsis thaliana], encoded by AACT2, AACT1
   enzyme: acetyl-CoA acetyltransferase [Methanothermococcus thermolithotrophicus], encoded by mvaE (A0A384E138)
2. acetoacetyl-CoA + H2O + acetyl-CoA <=> H+ + coenzyme A + (S)-3-hydroxy-3-methylglutaryl-CoA (EC 2.3.3.10; HYDROXYMETHYLGLUTARYL-COA-SYNTHASE-RXN)
   enzyme: hydroxymethylglutaryl-CoA synthase [Homo sapiens], encoded by HMGCS1 (Q01581), HMGCS2 (P54868)
   enzyme: hydroxymethylglutaryl-CoA synthase [Enterococcus faecalis], encoded by mvaS (Q9FD71); cofactors: Mg2+
   enzyme: hydroxymethyl glutaryl-CoA synthase [Ustilago maydis], encoded by Hcs1 (UMAG_05362)
   enzyme: hydroxymethylglutaryl-CoA synthase [Saccharomyces cerevisiae], encoded by hmgS (YML126C); inhibited by Cd2+, 2-bromoacetyl CoA, acetoacetyl-CoA (competitive), (S)-3-hydroxy-3-methylglutaryl-CoA (competitive), phenylarsenious oxide, coenzyme A, N-ethylmaleimide, p-chloromercuribenzoate, arsenite
   enzyme: hydroxymethylglutaryl CoA synthase [Arabidopsis thaliana], encoded by BAP1 (At4g11820)
   enzyme: hydroxymethylglutaryl-CoA synthase [Haloferax volcanii], encoded by hmgB (HVO_2419)
   enzyme: hydroxymethylglutaryl-CoA synthase [Methanothermococcus thermolithotrophicus], encoded by hmgS (A0A384E143)
3. 2 H+ + 2 NADPH + (S)-3-hydroxy-3-methylglutaryl-CoA <=> 2 NADP+ + coenzyme A + (R)-mevalonate (EC 1.1.1.34; 1.1.1.34-RXN)
   enzyme: 3-hydroxy-3-methylglutaryl-coenzyme A reductase [Homo sapiens], encoded by HMGCR (P04035); inhibited by cholesterol
   enzyme: 3-hydroxy-3-methylglutaryl-CoA reductase [Saccharomyces cerevisiae], encoded by HMG1 (YML075C); inhibited by ergosterol; located in membrane
   enzyme: 3-hydroxy-3-methylglutaryl-coenzyme A reductase [Sulfolobus solfataricus], encoded by hmgA (SSO0531)
   enzyme: 3-hydroxy-3-methylglutaryl coenzyme A reductase [Arabidopsis thaliana], encoded by HMG1 (At1g76490)
   enzyme: hydroxymethylglutaryl-CoA reductase [Enterococcus faecalis], encoded by mvaE (Q9FD70); inhibited by fluvastatin (competitive)
   enzyme: 3-hydroxy-3methylglutary-CoA reductase [Saccharomyces cerevisiae], encoded by HMG2 (YLR450W); inhibited by ergosterol; located in membrane
   enzyme: 3-hydroxy-3methylglutary-CoA reductase [Thermoplasma acidophilum], encoded by mvaA (Q9C4N0)
   enzyme: 3-hydroxy-3methylglutary-CoA reductase [Haloferax volcanii], encoded by hmgA (HVO_2583)
   enzyme: 3-hydroxy-3methylglutary-CoA reductase [Methanothermococcus thermolithotrophicus], encoded by hmgA (A0A4V8GZY0)
4. (R)-mevalonate + ATP <=> H+ + (R)-5-phosphomevalonate + ADP (EC 2.7.1.36; MEVALONATE-KINASE-RXN)
   enzyme: mevalonate kinase [Methanocaldococcus jannaschii], encoded by mvk (MJ1087)
   enzyme: mevalonate kinase, gene not recorded
   enzyme: mevalonate kinase [Methanosarcina mazei], encoded by mvk (Q8PW39)
   enzyme: mevalonate kinase [Saccharomyces cerevisiae], encoded by ERG12 (YMR208W); located in cytoplasm
   enzyme: mevalonate kinase [Arabidopsis thaliana], encoded by MVK (At5g27450)
   enzyme: mevalonate kinase [Homo sapiens], encoded by MVK (Q03426); activated by (2E,6E)-farnesyl diphosphate (allosteric); inhibited by geranyl diphosphate
5. (R)-5-phosphomevalonate => trans-anhydromevalonate 5-phosphate + H2O (EC 4.2.1.M31; RXN-21277)
   enzyme: phosphomevalonate dehydratase [Aeropyrum pernix], encoded by acnX-1 (APE_2087.1), acnX-2 (APE_2089)
6. trans-anhydromevalonate 5-phosphate + H+ => isopentenyl phosphate + CO2 (EC 4.1.1.M22; RXN-21278)
   enzyme: anhydromevalonate phosphate decarboxylase [Aeropyrum pernix], encoded by APE_2078
7. isopentenyl phosphate + ATP => isopentenyl diphosphate + ADP (EC 2.7.4.26; RXN-10068)
   enzyme: isopentenyl phosphate kinase [Thermoplasma acidophilum], encoded by ipkA (Ta0103); inhibited by ADP (competitive)
   enzyme: isopentenyl phosphate kinase [Methanocaldococcus jannaschii], encoded by ipkA (MJ0044)
   enzyme: isopentenyl phosphate kinase [Haloferax volcanii], encoded by ipkA (HVO_2762)
8. isopentenyl diphosphate <=> prenyl diphosphate (EC 5.3.3.2; IPPISOM-RXN)
   enzyme: IPP isomerase [Saccharomyces cerevisiae], encoded by IDI1 (YPL117C); located in cytoplasm
   enzyme: isopentenyl diphosphate isomerase [Arabidopsis thaliana], encoded by IPP2 (At3g02780), IPP1 (At5g16440)
   enzyme: isopentenyl-diphosphate delta-isomerase [Homo sapiens], encoded by IDI1 (Q13907); activated by Mg2+ (allosteric); located in peroxisome
   enzyme: isopentenyl-diphosphate Δ-isomerase [Escherichia coli], encoded by idi (b2889); cofactors: Zn2+, Mg2+; inhibited by bromohydrin of isopentenyl pyrophosphate, iodoacetamide; located in cytosol
   enzyme: isopentenyl-diphosphate delta-isomerase [Homo sapiens], encoded by IDI2 (Q9BXS1); located in peroxisome
   enzyme: isopentenyl-diphosphate δ-isomerase [Sulfolobus shibatae], encoded by fni (J5U23_00185); cofactors: Mg2+, FMN
   enzyme: isopentenyl pyrophosphate isomerase, gene not recorded
   enzyme: IPP isomerase [Halobacterium sp. NRC-1], encoded by idiA (A0A4D6GUU4)
   enzyme: IPP isomerase [Methanocaldococcus jannaschii], encoded by fni (MJ0862)

Genes (41): PS417_10515, ACAT1, mvaE, thlA1, phbA, bktB, Msed_0656, atoB, phaA, ACAT2, thl, Mpe_A3367, ERG10, AACT2, AACT1, HMGCS1, HMGCS2, mvaS, Hcs1, hmgS, BAP1, hmgB, HMGCR, HMG1, hmgA, HMG2, mvaA, mvk, ERG12, MVK, acnX-1, acnX-2, APE_2078, ipkA, IDI1, IPP2, idi, IDI2, fni, IPP1, idiA
